Organism: Homo sapiens
Source: UniProt family, family

Members (2):
VASH1, VASH2

Category: Transglutaminase-like superfamily, Vasohibin